One subsystem of Koduru2022 - Lactobacillus casei LC5 (BioModels MODEL2210190003), a genome-scale metabolic model of Lacticaseibacillus casei: 136 reactions and 68 genes.

1. adenylate kinase, EC 2.7.4.3
   AMP + ATP <-> 2 ADP  (cytosol)
   Genes: COBRAProtein65

2. adenylate kinase (Inorganic triphosphate), EC 2.7.4.3
   AMP + Inorganic triphosphate <-> ADP + Diphosphate  (cytosol)
   Genes: COBRAProtein65

3. carbamoyl-phosphate synthase (glutamine-hydrolysing), EC 6.3.5.5
   2 ATP + L-Glutamine + H2O + Bicarbonate -> 2 ADP + Carbamoyl phosphate + L-Glutamate + 2 H+ + Phosphate  (cytosol)
   Genes: COBRAProtein124 and COBRAProtein125

4. Cytosine deaminase, EC 3.5.4.1
   Cytosine + H2O + H+ -> Ammonium + Uracil  (cytosol)
   Genes: COBRAProtein62

5. uracil phosphoribosyltransferase, EC 2.4.2.9
   5-Phospho-alpha-D-ribose 1-diphosphate + Uracil -> Diphosphate + UMP  (cytosol)
   Genes: COBRAProtein522 or COBRAProtein523 or COBRAProtein524

6. uridylate kinase (UMP), EC 2.7.4.9
   ATP + UMP -> ADP + UDP  (cytosol)
   Genes: COBRAProtein526

7. UTP uridine 5 phosphotransferase
   Uridine + UTP <-> H+ + UDP + UMP  (cytosol)
   Genes: COBRAProtein638

8. dATP uridine 5 phosphotransferase
   dATP + Uridine <-> dADP + H+ + UMP  (cytosol)
   Genes: COBRAProtein638

9. deoxyadenylate kinase, EC 2.7.4.11
   ATP + dAMP <-> ADP + dADP  (cytosol)
   Genes: COBRAProtein65

10. guanylate kinase (GMP:dATP), EC 2.7.4.8
   dATP + GMP <-> dADP + GDP  (cytosol)
   Genes: COBRAProtein252 or COBRAProtein253

11. nucleoside-diphosphate kinase (ATP:dADP), EC 2.7.4.6
   ATP + dADP <-> ADP + dATP  (cytosol)
   Genes: COBRAProtein379

12. Nucleoside triphosphate pyrophosphorylase (datp), EC 3.6.1.19
   dATP + H2O -> dAMP + H+ + Diphosphate  (cytosol)
   Genes: COBRAProtein390 or COBRAProtein389

13. 2'-Deoxyadenosine 5'-monophosphate phosphohydrolase, EC 3.1.3.5, 3.1.3.89
   dAMP + H2O -> Deoxyadenosine + Phosphate  (cytosol)
   Genes: COBRAProtein467

14. deoxyadenosine kinase, EC 2.7.1.76
   ATP + Deoxyadenosine -> ADP + dAMP + H+  (cytosol)
   Genes: COBRAProtein159

15. Deoxyadenosine deaminase, EC 3.5.4.4
   Deoxyadenosine + H2O + H+ -> Deoxyinosine + Ammonium  (cytosol)
   Genes: COBRAProtein569 or COBRAProtein568

16. deoxyinosine kinase, EC 2.7.1.76
   ATP + Deoxyinosine -> ADP + dIMP  (cytosol)
   Genes: COBRAProtein159

17. 2'-Deoxyinosine-5'-triphosphate pyrophosphohydrolase, EC 3.6.1.19
   dITP + H2O <-> dIMP + Diphosphate  (cytosol)
   Genes: COBRAProtein390 or COBRAProtein389

18. purine nucleoside phosphorylase Deoxyinosine, EC 2.4.2.1, 2.4.2.4
   Deoxyinosine + Phosphate <-> 2-Deoxy-D-ribose 1-phosphate + Hypoxanthine  (cytosol)
   Genes: COBRAProtein683

19. phosphopentomutase deoxyribose, EC 5.4.2.7
   2-Deoxy-D-ribose 1-phosphate <-> 2-Deoxy-D-ribose 5-phosphate  (cytosol)
   Genes: COBRAProtein616

20. thymidine phosphorylase, EC 2.4.2.2, 2.4.2.4
   Phosphate + Thymidine <-> 2-Deoxy-D-ribose 1-phosphate + Thymine  (cytosol)
   Genes: COBRAProtein468

21. purine nucleoside phosphorylase Deoxyadenosine, EC 2.4.2.1
   Deoxyadenosine + Phosphate <-> 2-Deoxy-D-ribose 1-phosphate + Adenine  (cytosol)
   Genes: COBRAProtein683

22. purine nucleoside phosphorylase Deoxyguanosine, EC 2.4.2.1, 2.4.2.4
   Deoxyguanosine + Phosphate <-> 2-Deoxy-D-ribose 1-phosphate + Guanine  (cytosol)
   Genes: COBRAProtein683

23. guanine phosphoribosyltransferase, EC 2.4.2.8
   Guanine + 5-Phospho-alpha-D-ribose 1-diphosphate -> GMP + Diphosphate  (cytosol)
   Genes: COBRAProtein305

24. guanylate kinase (GMP:ATP), EC 2.7.4.8
   ATP + GMP <-> ADP + GDP  (cytosol)
   Genes: COBRAProtein252 or COBRAProtein253

25. GMP reductase, EC 1.7.1.7
   GMP + 2 H+ + NADPH -> IMP + NADP+ + Ammonium  (cytosol)
   Genes: COBRAProtein294

26. adenylosuccinate synthetase, EC 6.3.4.4
   L-Aspartate + GTP + IMP -> N6-(1,2-Dicarboxyethyl)-AMP + GDP + 2 H+ + Phosphate  (cytosol)
   Genes: COBRAProtein75

27. adenylosuccinate lyase, EC 4.3.2.2
   N6-(1,2-Dicarboxyethyl)-AMP -> AMP + Fumarate  (cytosol)
   Genes: COBRAProtein74

28. (S)-dihydroorotate:fumarate oxidoreductase, EC 1.3.98.1
   (S)-Dihydroorotate + Fumarate <-> Orotate + Succinate  (cytosol)
   Genes: COBRAProtein181

29. dihydoorotic acid dehydrogenase (NAD), EC 1.3.1.14
   (S)-Dihydroorotate + NAD+ <-> H+ + NADH + Orotate  (cytosol)
   Genes: COBRAProtein181 or COBRAProtein180

30. orotate phosphoribosyltransferase, EC 2.4.2.10
   Orotidine 5'-phosphate + Diphosphate <-> Orotate + 5-Phospho-alpha-D-ribose 1-diphosphate  (cytosol)
   Genes: COBRAProtein396

31. Dihydoorotic acid dehydrogenase, EC 1.3.3.1
   (S)-Dihydroorotate + O2 <-> Hydrogen peroxide + Orotate  (cytosol)
   Genes: COBRAProtein181

32. adenine phosphoribosyltransferase, EC 2.4.2.7
   Adenine + 5-Phospho-alpha-D-ribose 1-diphosphate -> AMP + Diphosphate  (cytosol)
   Genes: COBRAProtein72

33. glutamine phosphoribosyldiphosphate amidotransferase, EC 2.4.2.14
   L-Glutamine + H2O + 5-Phospho-alpha-D-ribose 1-diphosphate -> L-Glutamate + Diphosphate + 5-Phospho-beta-D-ribosylamine  (cytosol)
   Genes: COBRAProtein282

34. phosphoribosylglycinamide synthetase, EC 6.3.4.13
   ATP + Glycine + 5-Phospho-beta-D-ribosylamine -> ADP + N1-(5-Phospho-D-ribosyl)glycinamide + H+ + Phosphate  (cytosol)
   Genes: COBRAProtein440

35. hypoxanthine phosphoribosyltransferase (Hypoxanthine), EC 2.4.2.8
   Hypoxanthine + 5-Phospho-alpha-D-ribose 1-diphosphate -> IMP + Diphosphate  (cytosol)
   Genes: COBRAProtein305

36. IMP cyclohydrolase, EC 3.5.4.10
   H2O + IMP <-> 5-Formamido-1-(5-phospho-D-ribosyl)imidazole-4-carboxamide  (cytosol)
   Genes: COBRAProtein80

37. IMP dehydrogenase, EC 1.1.1.205
   H2O + IMP + NAD+ -> H+ + NADH + Xanthosine 5'-phosphate  (cytosol)
   Genes: COBRAProtein328

38. GMP synthase (glutamine-hydrolysing), EC 6.3.5.2
   ATP + L-Glutamine + H2O + Xanthosine 5'-phosphate -> AMP + L-Glutamate + GMP + 2 H+ + Diphosphate  (cytosol)
   Genes: COBRAProtein295 or COBRAProtein64

39. 5'-nucleotidase (GMP), EC 3.1.3.5
   GMP + H2O -> Guanosine + Phosphate  (cytosol)
   Genes: COBRAProtein467

40. purine nucleosidase (guanosine)
   Guanosine + H2O -> Guanine + D-Ribose  (cytosol)
   Genes: COBRAProtein659

41. purine nucleoside phosphorylase Guanosine, EC 2.4.2.1, 2.4.2.15
   Guanosine + Phosphate <-> Guanine + alpha-D-Ribose 1-phosphate  (cytosol)
   Genes: COBRAProtein683

42. pyrimidine nucleoside phosphorylase cytosine, EC 2.4.2.2
   Cytosine + alpha-D-Ribose 1-phosphate <-> Cytidine + Phosphate  (cytosol)
   Genes: COBRAProtein468

43. cytidine deaminase, EC 3.5.4.5
   Cytidine + H2O + H+ <-> Ammonium + Uridine  (cytosol)
   Genes: COBRAProtein560

44. pyrimidine nucleosidase (uridine), EC 3.2.2.8
   H2O + Uridine -> D-Ribose + Uracil  (cytosol)
   Genes: COBRAProtein468 or COBRAProtein467

45. N-ribosylnicotinamide ribohydrolase
   H2O + N_Ribosylnicotinamide <-> Nicotinamide + D-Ribose  (cytosol)
   Genes: COBRAProtein659 or COBRAProtein659 or COBRAProtein659

46. uridine kinase ATPUridine, EC 2.7.1.213, 2.7.1.48
   ATP + Uridine -> ADP + H+ + UMP  (cytosol)
   Genes: COBRAProtein638

47. dTTP uridine 5 phosphotransferase
   dTTP + Uridine <-> dTDP + H+ + UMP  (cytosol)
   Genes: COBRAProtein638

48. dTMP kinase, EC 2.7.4.9
   ATP + dTMP <-> ADP + dTDP  (cytosol)
   Genes: COBRAProtein189

49. nucleoside-diphosphate kinase (ATP:dTDP), EC 2.7.4.6
   ATP + dTDP <-> ADP + dTTP  (cytosol)
   Genes: COBRAProtein379

50. Nucleoside triphosphate pyrophosphorylase (dttp), EC 3.6.1.19
   dTTP + H2O -> dTMP + H+ + Diphosphate  (cytosol)
   Genes: COBRAProtein390 or COBRAProtein389

51. 5'-nucleotidase (dTMP), EC 3.1.3.35, 3.1.3.5, 3.1.3.89
   dTMP + H2O -> Phosphate + Thymidine  (cytosol)
   Genes: COBRAProtein467

52. thymidine kinase (ATP:thymidine), EC 2.7.1.21
   ATP + Thymidine -> ADP + dTMP + H+  (cytosol)
   Genes: COBRAProtein190

53. thymidine kinase (GTP:Thymidine), EC 2.7.1.21
   GTP + Thymidine -> dTMP + GDP + H+  (cytosol)
   Genes: COBRAProtein190

54. dTTP cytidine 5 phosphotransferase
   Cytidine + dTTP <-> CMP + dTDP + H+  (cytosol)
   Genes: COBRAProtein638

55. dCTP uridine 5 phosphotransferase
   dCTP + Uridine <-> dCDP + H+ + UMP  (cytosol)
   Genes: COBRAProtein638

56. cytidylate kinase (dCMP), EC 2.7.4.14
   ATP + dCMP <-> ADP + dCDP  (cytosol)
   Genes: COBRAProtein158

57. nucleoside-diphosphate kinase (ATP:dCDP), EC 2.7.4.6
   ATP + dCDP <-> ADP + dCTP  (cytosol)
   Genes: COBRAProtein379

58. Nucleoside triphosphate pyrophosphorylase (dctp), EC 3.6.1.19
   dCTP + H2O -> dCMP + H+ + Diphosphate  (cytosol)
   Genes: COBRAProtein390 or COBRAProtein389

59. dCMP deaminase, EC 3.5.4.12
   dCMP + H2O + H+ -> dUMP + Ammonium  (cytosol)
   Genes: COBRAProtein167

60. thymidylate synthase, EC 2.1.1.45
   dUMP + 5,10-Methylenetetrahydrofolate -> 7,8-Dihydrofolate + dTMP  (cytosol)
   Genes: COBRAProtein499

61. uridylate kinase (dUMP), EC 2.7.4.9
   ATP + dUMP -> ADP + dUDP  (cytosol)
   Genes: COBRAProtein526

62. nucleoside-diphosphate kinase (ATP:dUDP), EC 2.7.4.6
   ATP + dUDP <-> ADP + dUTP  (cytosol)
   Genes: COBRAProtein379

63. dUTP diphosphatase, EC 3.6.1.23
   dUTP + H2O -> dUMP + H+ + Diphosphate  (cytosol)
   Genes: COBRAProtein191

64. 2'-Deoxyuridine 5'-monophosphate phosphohydrolase, EC 3.1.3.5, 3.1.3.89
   dUMP + H2O -> Deoxyuridine + Phosphate  (cytosol)
   Genes: COBRAProtein467

65. deoxyuridine kinase (ATP:Deoxyuridine), EC 2.7.1.21
   ATP + Deoxyuridine -> ADP + dUMP + H+  (cytosol)
   Genes: COBRAProtein190

66. cytidine deaminase, EC 3.5.4.5
   Deoxycytidine + H2O + H+ <-> Deoxyuridine + Ammonium  (cytosol)
   Genes: COBRAProtein560

67. dUTP uridine 5 phosphotransferase
   dUTP + Uridine <-> dUDP + H+ + UMP  (cytosol)
   Genes: COBRAProtein638

68. dUTP cytidine 5 phosphotransferase
   Cytidine + dUTP <-> CMP + dUDP + H+  (cytosol)
   Genes: COBRAProtein638

69. dGTP uridine 5 phosphotransferase
   dGTP + Uridine <-> dGDP + H+ + UMP  (cytosol)
   Genes: COBRAProtein638

70. nucleoside-diphosphate kinase (ATP:dGDP), EC 2.7.4.6
   ATP + dGDP <-> ADP + dGTP  (cytosol)
   Genes: COBRAProtein379

71. dGTP cytidine 5 phosphotransferase
   Cytidine + dGTP <-> CMP + dGDP + H+  (cytosol)
   Genes: COBRAProtein638

72. deoxyguanylate kinase (dGMP:ATP), EC 2.7.4.8
   ATP + dGMP <-> ADP + dGDP  (cytosol)
   Genes: COBRAProtein252

73. 5'-nucleotidase (UMP), EC 3.1.3.5
   H2O + UMP -> Phosphate + Uridine  (cytosol)
   Genes: COBRAProtein467

74. uridine kinase GTPUridine, EC 2.7.1.48
   GTP + Uridine -> GDP + H+ + UMP  (cytosol)
   Genes: COBRAProtein638

75. uridine kinase ITPUridine, EC 2.7.1.48
   ITP + Uridine -> H+ + IDP + UMP  (cytosol)
   Genes: COBRAProtein638

76. nucleoside-diphophate kinase (ATP:IDP), EC 2.7.4.6
   ATP + IDP <-> ADP + ITP  (cytosol)
   Genes: COBRAProtein379

77. Nucleoside triphosphate pyrophosphorylase (itp), EC 3.6.1.19
   H2O + ITP -> H+ + IMP + Diphosphate  (cytosol)
   Genes: COBRAProtein390 or COBRAProtein389

78. 5'-nucleotidase (IMP), EC 3.1.3.5, 3.1.3.99
   H2O + IMP -> Inosine + Phosphate  (cytosol)
   Genes: COBRAProtein467

79. purine nucleosidase (inosine)
   H2O + Inosine -> Hypoxanthine + D-Ribose  (cytosol)
   Genes: COBRAProtein659

80. purine nucleoside phosphorylase Inosine, EC 2.4.2.1, 2.4.2.15
   Inosine + Phosphate <-> Hypoxanthine + alpha-D-Ribose 1-phosphate  (cytosol)
   Genes: COBRAProtein683

81. purine nucleoside phosphorylase Adenosine, EC 2.4.2.1
   Adenosine + Phosphate <-> Adenine + alpha-D-Ribose 1-phosphate  (cytosol)
   Genes: COBRAProtein683

82. purine nucleoside phosphorylase Xanthosine, EC 2.4.2.-, 2.4.2.1
   Phosphate + Xanthosine <-> alpha-D-Ribose 1-phosphate + Xanthine  (cytosol)
   Genes: COBRAProtein683

83. xanthine phosphoribosyltransferase, EC 2.4.2.22
   5-Phospho-alpha-D-ribose 1-diphosphate + Xanthine -> Diphosphate + Xanthosine 5'-phosphate  (cytosol)
   Genes: COBRAProtein529

84. 5'-nucleotidase (XMP), EC 3.1.3.5
   H2O + Xanthosine 5'-phosphate -> Phosphate + Xanthosine  (cytosol)
   Genes: COBRAProtein467

85. purine nucleosidase (xanthosine)
   H2O + Xanthosine -> D-Ribose + Xanthine  (cytosol)
   Genes: COBRAProtein659

86. nucleoside-triphosphatase (ITP), EC 3.6.1.15
   H2O + ITP -> H+ + IDP + Phosphate  (cytosol)
   Genes: COBRAProtein581

87. cytidine kinase ITP
   Cytidine + ITP -> CMP + H+ + IDP  (cytosol)
   Genes: COBRAProtein638

88. deoxycytidine kinase
   ATP + Deoxycytidine <-> ADP + dCMP + H+  (cytosol)
   Genes: COBRAProtein638

89. 2'-Deoxycytidine 5'-monophosphate phosphohydrolase, EC 3.1.3.5, 3.1.3.89
   dCMP + H2O -> Deoxycytidine + Phosphate  (cytosol)
   Genes: COBRAProtein467

90. dCTP cytidine 5 phosphotransferase
   Cytidine + dCTP <-> CMP + dCDP + H+  (cytosol)
   Genes: COBRAProtein638

91. cytidine kinase ATP, EC 2.7.1.213, 2.7.1.48
   ATP + Cytidine -> ADP + CMP + H+  (cytosol)
   Genes: COBRAProtein638

92. cytidine kinase GTP, EC 2.7.1.213, 2.7.1.48
   Cytidine + GTP -> CMP + GDP + H+  (cytosol)
   Genes: COBRAProtein638

93. dATP cytidine 5 phosphotransferase
   Cytidine + dATP <-> CMP + dADP + H+  (cytosol)
   Genes: COBRAProtein638

94. UTP cytidine 5 phosphotransferase
   Cytidine + UTP <-> CMP + H+ + UDP  (cytosol)
   Genes: COBRAProtein638

95. cytidylate kinase (CMP), EC 2.7.4.14
   ATP + CMP <-> ADP + CDP  (cytosol)
   Genes: COBRAProtein158

96. nucleoside-diphosphate kinase (ATP:CDP), EC 2.7.4.6
   ATP + CDP <-> ADP + CTP  (cytosol)
   Genes: COBRAProtein379

97. Nucleoside triphosphate pyrophosphorylase (ctp), EC 3.6.1.19
   CTP + H2O -> CMP + H+ + Diphosphate  (cytosol)
   Genes: COBRAProtein390 or COBRAProtein389

98. ribonucleoside-triphosphate reductase (CTP), EC 1.17.4.2
   CTP + Reduced thioredoxin -> dCTP + H2O + Oxidized thioredoxin  (cytosol)
   Genes: COBRAProtein479 or COBRAProtein122

99. nucleoside-triphosphatase (CTP), EC 3.6.1.15
   CTP + H2O -> CDP + H+ + Phosphate  (cytosol)
   Genes: COBRAProtein581

100. ribonucleoside-diphosphate reductase (CDP), EC 1.17.4.1
   CDP + Reduced thioredoxin -> dCDP + H2O + Oxidized thioredoxin  (cytosol)
   Genes: COBRAProtein478 and COBRAProtein477

101. dCMP deaminase (CMP), EC 3.5.4.12
   CMP + H2O + H+ -> Ammonium + UMP  (cytosol)
   Genes: COBRAProtein167

102. dihydroorotase, EC 3.5.2.3
   (S)-Dihydroorotate + H2O <-> N-Carbamoyl-L-aspartate + H+  (cytosol)
   Genes: COBRAProtein183 or COBRAProtein182

103. GTP diphosphokinase, EC 2.7.6.5
   ATP + GTP -> AMP + Guanosine 3'-diphosphate 5'-triphosphate + H+  (cytosol)
   Genes: COBRAProtein304

104. guanosine 3'-diphosphate 5'-triphosphate 5'-phosphohydrolase, EC 3.6.1.40
   Guanosine 3'-diphosphate 5'-triphosphate + H2O -> H+ + Phosphate + Guanosine 3',5'-bis(diphosphate)  (cytosol)
   Genes: COBRAProtein433 or COBRAProtein194 or COBRAProtein195

105. nucleoside-diphosphate kinase (ATP:GDP), EC 2.7.4.6
   ATP + GDP <-> ADP + GTP  (cytosol)
   Genes: COBRAProtein379

106. nucleoside-diphosphate kinase (ATP:UDP), EC 2.7.4.6
   ATP + UDP <-> ADP + UTP  (cytosol)
   Genes: COBRAProtein379

107. CTP synthase (NH3), EC 6.3.4.2
   ATP + Ammonium + UTP -> ADP + CTP + 2 H+ + Phosphate  (cytosol)
   Genes: COBRAProtein148

108. CTP synthase (glutamine), EC 6.3.4.2
   ATP + L-Glutamine + H2O + UTP -> ADP + CTP + L-Glutamate + 2 H+ + Phosphate  (cytosol)
   Genes: COBRAProtein148

109. Nucleoside triphosphate pyrophosphorylase (utp), EC 3.6.1.19
   H2O + UTP -> H+ + Diphosphate + UMP  (cytosol)
   Genes: COBRAProtein390 or COBRAProtein389

110. ribonucleoside-triphosphate reductase (UTP), EC 1.17.4.2
   Reduced thioredoxin + UTP -> dUTP + H2O + Oxidized thioredoxin  (cytosol)
   Genes: COBRAProtein479 or COBRAProtein122

111. GTP hydrolase, EC 3.6.1.15
   GTP + H2O -> GDP + H+ + Phosphate  (cytosol)
   Genes: COBRAProtein387 or COBRAProtein386 or COBRAProtein388

112. Nucleoside triphosphate pyrophosphorylase (xtp), EC 3.6.1.19
   H2O + XTP -> H+ + Diphosphate + Xanthosine 5'-phosphate  (cytosol)
   Genes: COBRAProtein390 or COBRAProtein389

113. Nucleoside triphosphate pyrophosphorylase (gtp), EC 3.6.1.19
   GTP + H2O -> GMP + H+ + Diphosphate  (cytosol)
   Genes: COBRAProtein390 or COBRAProtein389

114. Nucleoside triphosphate pyrophosphorylase (atp), EC 3.6.1.19
   ATP + H2O -> AMP + H+ + Diphosphate  (cytosol)
   Genes: COBRAProtein390 or COBRAProtein389

115. orotidine-5'-phosphate decarboxylase, EC 4.1.1.23
   H+ + Orotidine 5'-phosphate -> CO2 + UMP  (cytosol)
   Genes: COBRAProtein395

116. phosphoribosylformylglycinamidine synthase, EC 6.3.5.3
   ATP + N2-Formyl-N1-(5-phospho-D-ribosyl)glycinamide + L-Glutamine + H2O -> ADP + 2-(Formamido)-N1-(5-phospho-D-ribosyl)acetamidine + L-Glutamate + 2 H+ + Phosphate  (cytosol)
   Genes: COBRAProtein445 and COBRAProtein446 and COBRAProtein447

117. phosphoribosylaminoimidazole synthetase, EC 6.3.3.1
   ATP + 2-(Formamido)-N1-(5-phospho-D-ribosyl)acetamidine -> ADP + 5-amino-1-(5-phospho-D-ribosyl)imidazole + H+ + Phosphate  (cytosol)
   Genes: COBRAProtein441

118. phosphoribosylaminoimidazole carboxylase, EC 4.1.1.21
   5-amino-1-(5-phospho-D-ribosyl)imidazole + CO2 -> 5-amino-1-(5-phospho-D-ribosyl)imidazole-4-carboxylate + H+  (cytosol)
   Genes: (COBRAProtein82 and COBRAProtein83) or (COBRAProtein81 and COBRAProtein83)

119. phosphoribosylaminoimidazolesuccinocarboxamide synthase, EC 6.3.2.6
   5-amino-1-(5-phospho-D-ribosyl)imidazole-4-carboxylate + L-Aspartate + ATP <-> (S)-2-[5-Amino-1-(5-phospho-D-ribosyl)imidazole-4-carboxamido]succinate + ADP + H+ + Phosphate  (cytosol)
   Genes: COBRAProtein443

120. adenylosuccinate lyase, EC 4.3.2.2
   (S)-2-[5-Amino-1-(5-phospho-D-ribosyl)imidazole-4-carboxamido]succinate -> 5-Amino-1-(5-Phospho-D-ribosyl)imidazole-4-carboxamide + Fumarate  (cytosol)
   Genes: COBRAProtein74

121. 5-amino-1-(5-phospho-D-ribosyl)imidazole:carbon-dioxide ligase (ADP-forming), EC 6.3.4.18
   5-amino-1-(5-phospho-D-ribosyl)imidazole + ATP + Bicarbonate -> 5-phosphoribosyl-5-carboxyaminoimidazole + ADP + 2 H+ + Phosphate  (cytosol)
   Genes: COBRAProtein82

122. 5-carboxyamino-1-(5-phospho-D-ribosyl)imidazole carboxymutase, EC 5.4.99.18
   5-phosphoribosyl-5-carboxyaminoimidazole -> 5-amino-1-(5-phospho-D-ribosyl)imidazole-4-carboxylate  (cytosol)
   Genes: COBRAProtein83

123. ribonucleoside-diphosphate reductase (ADP), EC 1.17.4.1
   ADP + Reduced thioredoxin -> dADP + H2O + Oxidized thioredoxin  (cytosol)
   Genes: COBRAProtein478 and COBRAProtein477

124. ribonucleoside-diphosphate reductase (GDP), EC 1.17.4.1
   GDP + Reduced thioredoxin -> dGDP + H2O + Oxidized thioredoxin  (cytosol)
   Genes: COBRAProtein478 and COBRAProtein477

125. ribonucleoside-diphosphate reductase (UDP), EC 1.17.4.1
   Reduced thioredoxin + UDP -> dUDP + H2O + Oxidized thioredoxin  (cytosol)
   Genes: COBRAProtein478 and COBRAProtein477

126. ribonucleoside-triphosphate reductase (ATP), EC 1.17.4.2
   ATP + Reduced thioredoxin -> dATP + H2O + Oxidized thioredoxin  (cytosol)
   Genes: COBRAProtein479 or COBRAProtein122

127. ribonucleoside-triphosphate reductase (GTP), EC 1.17.4.2
   GTP + Reduced thioredoxin -> dGTP + H2O + Oxidized thioredoxin  (cytosol)
   Genes: COBRAProtein479 or COBRAProtein122

128. carbamoyl-phosphate synthase, EC 6.3.5.5
   2 ATP + Bicarbonate + Ammonium -> 2 ADP + Carbamoyl phosphate + 2 H+ + Phosphate  (cytosol)
   Genes: COBRAProtein124 and COBRAProtein125

129. 5'-nucleotidase (CMP), EC 3.1.3.5, 3.1.3.91
   CMP + H2O -> Cytidine + Phosphate  (cytosol)
   Genes: COBRAProtein467

130. 5'-nucleotidase (AMP), EC 3.1.3.5
   AMP + H2O -> Adenosine + Phosphate  (cytosol)
   Genes: COBRAProtein467

131. Adenosine deaminase, EC 3.5.4.4
   Adenosine + H2O + H+ -> Inosine + Ammonium  (cytosol)
   Genes: COBRAProtein62

132. purine nucleosidase (adenosine)
   Adenosine + H2O -> Adenine + D-Ribose  (cytosol)
   Genes: COBRAProtein659

133. deoxyguanosine kinase, EC 2.7.1.77
   ATP + Deoxyguanosine -> ADP + dGMP + H+  (cytosol)
   Genes: COBRAProtein159

134. 2'-Deoxyguanosine 5'-monophosphate phosphohydrolase, EC 3.1.3.5, 3.1.3.89
   dGMP + H2O -> Deoxyguanosine + Phosphate  (cytosol)
   Genes: COBRAProtein467

135. ATP:nucleoside-diphosphate phosphatransferase, EC 2.7.4.6
   ATP + DIDP; 2'-deoxyinosine-5'-diphosphate(3-) -> ADP + dITP  (cytosol)
   Genes: COBRAProtein379

136. nucleoside-triphosphatase (dITP), EC 3.6.1.15
   dITP + H2O -> DIDP; 2'-deoxyinosine-5'-diphosphate(3-) + H+ + Phosphate  (cytosol)
   Genes: COBRAProtein581

Genes: COBRAProtein62, COBRAProtein65, COBRAProtein72, COBRAProtein74, COBRAProtein75, COBRAProtein82, COBRAProtein83, COBRAProtein81, COBRAProtein124, COBRAProtein125, COBRAProtein148, COBRAProtein158, COBRAProtein159, COBRAProtein167, COBRAProtein181, COBRAProtein180, COBRAProtein183, COBRAProtein182, COBRAProtein189, COBRAProtein190, COBRAProtein191, COBRAProtein252, COBRAProtein253, COBRAProtein282, COBRAProtein294, COBRAProtein295, COBRAProtein64, COBRAProtein304, COBRAProtein305, COBRAProtein80, COBRAProtein328, COBRAProtein379, COBRAProtein387, COBRAProtein386, COBRAProtein388, COBRAProtein390, COBRAProtein389, COBRAProtein395, COBRAProtein396, COBRAProtein440, COBRAProtein441, COBRAProtein443, COBRAProtein445, COBRAProtein446, COBRAProtein447, COBRAProtein468, COBRAProtein467, COBRAProtein478, COBRAProtein477, COBRAProtein479, COBRAProtein122, COBRAProtein499, COBRAProtein522, COBRAProtein523, COBRAProtein524, COBRAProtein526, COBRAProtein529, COBRAProtein560, COBRAProtein569, COBRAProtein568, COBRAProtein433, COBRAProtein194, COBRAProtein195, COBRAProtein581, COBRAProtein638, COBRAProtein616, COBRAProtein659, COBRAProtein683

Subsystem: Purine and pyrimidine metabolism